Chlorpheniramine
Mus musculus, Comparative Toxicogenomics Database, MeSH D002744

Interactions in context:
- Chlorpheniramine binds to and results in decreased activity of HRH1 protein (PMID 12128009)
- Chlorpheniramine inhibits the reaction [HRH1 results in decreased susceptibility to Morphine] (PMID 12128009, 14569158)
- Chlorpheniramine inhibits the reaction [HRH2 results in decreased susceptibility to Morphine] (PMID 14569158)
